EC 1.5.1.6: formyltetrahydrofolate dehydrogenase (BRENDA) (part 2 of 2)
Reaction: 10-formyltetrahydrofolate + NADP+ + H2O = tetrahydrofolate + CO2 + NADPH + H+

Krupenko, S.A.; Oleinik, N.V. 10-Formyltetrahydrofolate dehydrogenase, one of the major folate enzymes, is down-regulated in tumor tissues and possesses suppressor effects on cancer cells (2002), Cell Growth Differ., 13, 227-236.
Organisms: Homo sapiens, Rattus norvegicus
Protein: male rats [Rattus norvegicus]
Natural substrates and products: 10-formyltetrahydrofolate + NADP+ + H2O -> tetrahydrofolate + CO2 + NADPH + H+ [Rattus norvegicus]; 10-formyltetrahydrofolate + NADP+ + H2O -> tetrahydrofolate + CO2 + NADPH + H+ (regulation of the ratio of 10-formyltetrahydrofolate to tetrahydrofolate and of the purine biosynthesis through control of the level of 10-formyltetrahydrofolate, down-regulation of FDH in tumors is one of the cellular mechanisms that enhance proliferation, FDH possesses tumor specific suppressor effects) [Homo sapiens]
Substrates and products: 10-formyltetrahydrofolate + NADP+ + H2O -> tetrahydrofolate + CO2 + NADPH + H+ [Homo sapiens]
Cofactors: 10-formyltetrahydrofolate (10-formyltetrahydrofolate) [Homo sapiens, Rattus norvegicus]; NADP+ [Homo sapiens, Rattus norvegicus]; tetrahydrofolate [Homo sapiens, Rattus norvegicus]
Source tissue: A-549 cell (significantly decreased levels of FDH and its mRNA in 15 tested tumors compared with normal tissues, strong down-regulation of FDH on both the mRNA and protein level in tumors) [Homo sapiens]; brain (moderate FDH mRNA level) [Homo sapiens]; DU-145 cell [Homo sapiens]; heart [Rattus norvegicus]; heart (moderate FDH mRNA level) [Homo sapiens]; HEK-293 cell (transformed embryonic kidney cell line HEK-293A) [Homo sapiens]; Hep-G2 cell [Homo sapiens]; kidney [Rattus norvegicus]; kidney (high FDH mRNA level, specialized organ of folate metabolism) [Homo sapiens]; liver (specialized organ of folate metabolism) [Homo sapiens]; liver (high FDH mRNA level) [Homo sapiens, Rattus norvegicus]; lung (moderate FDH mRNA level) [Homo sapiens]; FDH expression is highly tissue specific, very low or nondetectable levels of FDH mRNA in placenta, spleen, colon, small intestine, and leukocytes [Homo sapiens]; muscle (moderate FDH mRNA level in skeletal muscle) [Homo sapiens]; ovary (moderate FDH mRNA level) [Homo sapiens]; pancreas (high FDH mRNA level) [Homo sapiens]; PC-3 cell [Homo sapiens]; PPC-1 cell [Homo sapiens]; prostate gland (moderate FDH mRNA level) [Homo sapiens]; testis (moderate FDH mRNA level) [Homo sapiens]; thymus (moderate FDH mRNA level) [Homo sapiens]; Tsu-Pr1 cell [Homo sapiens]
Variants: C707A [Rattus norvegicus]; C707A (catalytically inactive mutant) [Homo sapiens]
Cloning: cloning of the cDNA encoding FDH [Rattus norvegicus]; cloning of the cDNA encoding FDH, cells from several tumor cell lines are transfected with FDH cDNA cloned into pcDNA 3.1+ vector using LipofectAMINE, expression of FDH inhibits the proliferation of the cell lines as a result of its enzymatic activity [Homo sapiens]

Krupenko, S.A.; Wagner, C.; Cook, R.J. Recombinant 10-formyltetrahydrofolate dehydrogenase catalyses both dehydrogenase and hydrolase reactions utilizing the synthetic substrate 10-formyl-5,8-dideazafolate (1995), Biochem. J., 306, 651-655.
Organisms: Rattus norvegicus
Natural substrates and products: 10-formyltetrahydrofolate + NADP+ + H2O -> tetrahydrofolate + CO2 + NADPH + H+ (natural substrate); 10-formyltetrahydropteroylpentaglutamate + NADP+ + H2O -> tetrahydropteroylpentaglutamate + CO2 + NADPH (natural substrate)
Substrates and products: 10-formyl-5,8-dideazafolate + NADP+ + H2O -> 5,8-dideazafolate + CO2 + NADPH + H+ (good substrate); 10-formyl-5,8-dideazafolate + NADP+ + H2O -> 5,8-dideazafolate + CO2 + NADPH + H+ (stable synthetic analogue can substitute for the labile natural substrate, affinity is twice as high as for 10-formyltetrahydrofolate); 10-formyltetrahydrofolate + NADP+ + H2O -> tetrahydrofolate + CO2 + NADPH + H+; bifunctional enzyme: NADP+-dependent dehydrogenase activity and NADP+-independent hydrolase activity of 10-formyltetrahydrofolate with two active sites
Cofactors: 10-formyltetrahydrofolate (10-formyltetrahydrofolate); 10-formyltetrahydrofolate (10-formyltetrahydrofolate is one of the most labile of the reduced coenzymes); folate (10-formyl-5,8-dideazafolate and 5,8-dideazafolate); NADP+ (NADP+-dependent); tetrahydrofolate
Activators (+): 2-mercaptoethanol (dehydrogenase and hydrolase activities are dependent on the presence of high concentrations of 2-mercaptoethanol to prevent the oxidative degradation of the substrate 10-formyltetrahydrofolate)
KM: 0.00086 mM for NADP+ (with 10-formyl-5,8-dideazafolate as substrate); 0.00088 mM for NADP+ (with 10-formyltetrahydrofolate as substrate); 0.0032 mM for 10-formyl-5,8-dideazafolate; 0.0055 mM for 10-formyltetrahydrofolate
Specific activity: 0.144 µmol/min/mg (with 10-formyl-5,8-dideazafolate as substrate); 0.26 µmol/min/mg (with 10-formyltetrahydrofolate as substrate)
Localisation: cytosol
Source tissue: liver
pH optimum: 7.8
Temperature optimum: 30 °C (assay at)
Cloning: cloning of the cDNA encoding FDH; expression of FDH cDNA, subcloned in the pVL 1393 baculovirus vector, in Sf9 insect cells, using the MaxBac expression system

Kim, S.; Park, G.H.; Joo, W.A.; Paik, W.K.; Cook, R.J.; Williams, K.R. Identification of protein-arginine N-methyltransferase as 10-formyltetrahydrofolate dehydrogenase (1998), J. Biol. Chem., 273, 27374-27382.
Organisms: Rattus norvegicus
Natural substrates and products: 10-formyltetrahydrofolate + NADP+ + H2O -> tetrahydrofolate + CO2 + NADPH + H+ (regulatory mechanism to control the in vivo folate pool size)
Substrates and products: 10-formyl-5,8-dideazafolate + NADP+ + H2O -> 5,8-dideazafolate + CO2 + NADPH + H+; 10-formyltetrahydrofolate + NADP+ + H2O -> tetrahydrofolate + CO2 + NADPH + H+; enzyme exhibit additional to 10-formyltetrahydrofolate dehydrogenase/hydrolase activities NADP+-dependent aldehyde dehydrogenase activity with propanal as preferred substrate; FDH has also methyltransferase activity
Cofactors: 10-formyltetrahydrofolate (10-formyltetrahydrofolate); folate (10-formyl-5,8-dideazafolate and 5,8-dideazafolate); NADP+ (NADP+-dependent); tetrahydrofolate
Activators (+): 2-mercaptoethanol (optimal dehydrogenase activity requires 15 mM or higher concentrations)
Inhibitors (-): recombinant FDH is not inhibited by sodium azide
Specific activity: 0.094 µmol/min/mg (recombinant FDH, 10-formyltetrahydrofolate as substrate)
Localisation: cytosol
Source tissue: liver
Subunits: homotetramer (4 * 106000, SDS-PAGE)
Molecular weight: 106000 Da (4 * 106000, SDS-PAGE); 450000 Da (nondenaturing PAGE)
Cloning: expression of FDH in insect cells using the pVL 1393 baculovirus expression vector
Purification: purification of recombinant liver FDH
Names used: identical with protein-arginine methyltransferase from liver cytosol, EC 2.1.1.23

Krupenko, S.A.; Wagner, C.; Cook, R.J. Cysteine 707 is involved in the dehydrogenase active site of rat 10-formyltetrahydrofolate dehydrogenase (1995), J. Biol. Chem., 270, 519-522.
Organisms: Rattus norvegicus
Substrates and products: 10-formyl-5,8-dideazafolate + NADP+ + H2O -> 5,8-dideazafolate + CO2 + NADPH + H+; 10-formyltetrahydrofolate + NADP+ + H2O -> tetrahydrofolate + CO2 + NADPH + H+ (Cys-707 is a key residue of the dehydrogenase active site and acts as nucleophile in the formation of an enzyme-linked thiohemiacetal intermediate); enzyme exhibit additional to 10-formyltetrahydrofolate dehydrogenase/hydrolase activities NADP+-dependent aldehyde dehydrogenase activity with propanal as preferred substrate; 10-formyltetrahydrofolate dehydrogenase/hydrolase activities occur at the same time and are associated with separate active sites
Cofactors: 10-formyltetrahydrofolate (10-formyltetrahydrofolate); NADP+ (NADP+-dependent); tetrahydrofolate
Source tissue: liver
Variants: C707A (mutant with a complete loss of dehydrogenase activity of 10-formyltetrahydrofolate and propanal, but hydrolase activity and binding of NADP+ is unchanged)
Subunits: homotetramer (4 * 99000, wild-type FDH and C707A mutant)
Molecular weight: 99000 Da (4 * 99000, wild-type FDH and C707A mutant); 393200 Da (C707A mutant FDH, molecular size detector employing laser-light scattering methodology); 398800 Da (wild-type FDH, molecular size detector employing laser-light scattering methodology)
Cloning: expression of FDH cDNA, subcloned in the pVL 1393 baculovirus vector, in Sf9 insect cells, using the MaxBac expression system
Purification: purification of a C707A mutant of FDH; purification of recombinant liver FDH

Champion, K.M.; Cook, R.J.; Tollaksen, S.L.; Giometti, C.S. Identification of a heritable deficiency of the folate-dependent enzyme 10-formyltetrahydrofolate dehydrogenase in mice (1994), Proc. Natl. Acad. Sci. USA, 91, 11338-11342.
Organisms: Mus musculus
Protein: male mice, maintained on Teklad rodent diet no. 8604
Natural substrates and products: 10-formyltetrahydrofolate + NADP+ + H2O -> tetrahydrofolate + CO2 + NADPH + H+ (a major liver enzyme, contributing to more than one metabolic pathway, regeneration of the tetrahydrofolate pool, not essential for viability)
Cofactors: 10-formyltetrahydrofolate (10-formyltetrahydrofolate as coenzyme); tetrahydrofolate (as coenzyme)
Specific activity: no detectable activity in homozygous mice with deletion mutation in the FDH structural gene; 0.00278 µmol/min/mg (liver samples enriched for cytosolic proteins, heterozygous mice with deletion mutation in the FDH structural gene); 0.00478 µmol/min/mg (liver samples enriched for cytosolic proteins, normal mice)
Localisation: cytosol
Variants: deletion mutation in the 10-formyltetrahydrofolate structural gene in homozygous mice with absence of FDH mRNA and enzyme activity, total folate pool is decreased and the level of tetrahydrofolate is markedly depleted, pairs of homozygotes have a dramatically decreased reproductive efficiency, may be attributable to fetal lethality
Subunits: x * 96000, MSN13/94, identified as forms of FDH, two-dimensional electrophoresis
Molecular weight: 96000 Da (x * 96000, MSN13/94, identified as forms of FDH, two-dimensional electrophoresis)
Temperature optimum: 22 °C (assay at)
Purification: partial purification of MSN13/94, identified as forms of 10-formyltetrahydrofolate dehydrogenase

Martinasevic, M.K.; Green, M.D.; Baron, J.; Tephly, T.R. Folate and 10-formyltetrahydrofolate dehydrogenase in human and rat retina: Relation to methanol toxicity (1996), Toxicol. Appl. Pharmacol., 141, 373-381.
Organisms: Homo sapiens, Rattus norvegicus
Protein: Sprague-Dawley rats [Rattus norvegicus]
Natural substrates and products: 10-formyltetrahydrofolate + NADP+ + H2O -> tetrahydrofolate + CO2 + NADPH + H+ (folate-dependent metabolism of formate to carbon dioxide) [Homo sapiens, Rattus norvegicus]
Substrates and products: 10-formyltetrahydrofolate + NADP+ + H2O -> tetrahydrofolate + CO2 + NADPH + H+ [Homo sapiens, Rattus norvegicus]
Cofactors: 10-formyltetrahydrofolate (10-formyltetrahydrofolate) [Homo sapiens, Rattus norvegicus]; tetrahydrofolate [Homo sapiens, Rattus norvegicus]
Localisation: cytosol (comparable amounts of cytosolic and mitochondrial FDH in retinal tissues) [Homo sapiens, Rattus norvegicus]; mitochondrion (comparable amounts of cytosolic and mitochondrial FDH in retinal tissues) [Homo sapiens, Rattus norvegicus]
Source tissue: liver [Homo sapiens, Rattus norvegicus]; retina (much lower levels than in liver, preferentially localized in Müller cells, FDH levels in human retina are higher than in rat retina, folate levels in human retina are 14% of those in rat retina) [Homo sapiens, Rattus norvegicus]
Application: medicine (formic acidemia: toxicity of methanol in humans is correlated with formate accumulation as a result of low rates of formate oxidation, which is in vivo dependent on enzyme activity and on hepatic tetrahydrofolate levels) [Homo sapiens]; medicine (methanol-induced toxicity in Müller cells of the retina, role of 10-FDH in formate intoxination both as a protectant and as a toxicity-provoking element) [Homo sapiens]

Chumanevich, A.A.; Krupenko, S.A.; Davies, C. The crystal structure of the hydrolase domain of 10-formyltetrahydrofolate dehydrogenase: mechanism of hydrolysis and its interplay with the dehydrogenase domain (2004), J. Biol. Chem., 279, 14355-14364.
Organisms: Rattus norvegicus
Protein: Aldh1l1 (P28037)
Variants: C152A (95% of the activity with wild-type enzyme); C17A (94% of the activity with wild-type enzyme); C191A (96% of the activity with wild-type enzyme); C238A (102% of the activity with wild-type enzyme); C86A (110% of the activity with wild-type enzyme)
Crystal structure: crystal structure of the hydrolase domain of FDH, solved to 2.3 A resolution
Names used: 10-formyltetrahydrofolate dehydrogenase; FDH

Reuland, S.N.; Vlasov, A.P.; Krupenko, S.A. Disruption of a calmodulin central helix-like region of 10-formyltetrahydrofolate dehydrogenase impairs its dehydrogenase activity by uncoupling the functional domains (2003), J. Biol. Chem., 278, 22894-22900.
Organisms: Rattus norvegicus
Protein: Aldh1l1 (P28037)
Substrates and products: 10-formyltetrahydrofolate + NADP+ + H2O -> ? (the enzyme is composed of three domains and possesses three catalytic activities but has only two catalytic centers. The amino-terminal domain (residues 1-310) bears 10-formyltetrahydrofolate hydrolase activity, the carboxyl-terminal domain (residues 420-902) bears an aldehyde dehydrogenase activity, and the full-length FDH produces 10-formyltetrahydrofolate dehydrogenase activity)
Variants: D399A (90% of the dehydrogenase activity of the wild-type enzyme); E398A (90% of the dehydrogenase activity of the wild-type enzyme); F384_V405del (no dehydrogenase activity); G397A (as active as wild-type enzyme); K394A (75% of the dehydrogenase activity of the wild-type enzyme); K394A/L395A/R396A/G397A/E398A/D399A (no dehydrogenase activity); K394_D399del (no dehydrogenase activity); L395A (80% of the dehydrogenase activity of the wild-type enzyme); R396A (as active as wild-type enzyme)
Storage: -20°C, stable for several months; 4°C, stable for 2 weeks
Purification: intermediate domain and its mutants
Names used: 10-formyltetrahydrofolate dehydrogenase; FDH

Oleinik, N.V.; Krupenko, S.A. Ectopic expression of 10-formyltetrahydrofolate dehydrogenase in A549 cells induces G1 cell cycle arrest and apoptosis (2003), Mol. Cancer Res., 1, 577-588.
Organisms: Homo sapiens
Natural substrates and products: FDH-expressing cells show accumulation of cells in G0-G1 phase and a sharp decrease of cells in S phase. Accumulation of the tumor suppressor protein p53 and its downstream target p21. FDH antiproliferative effects on A549 cells include both G1 cell cycle arrest and caspase-dependent apoptosis
Substrates and products: 10-formyltetrahydrofolate + NADP+ + H2O -> tetrahydrofolate + CO2 + NADPH + H+
Cofactors: NADP+
Source tissue: A-549 cell (inducible expression of 10-formyltetrahydrofolate dehydrogenase)
Names used: 10-formyltetrahydrofolate dehydrogenase; FDH

Min, H.; Im, E.S.; Seo, J.S.; Mun, J.A.; Burri, B.J. Effects of chronic ethanol ingestion and folate deficiency on the activity of 10-formyltetrahydrofolate dehydrogenase in rat liver (2005), Alcohol. Clin. Exp. Res., 29, 2188-2193.
Organisms: Rattus norvegicus
Source tissue: liver (feeding of ethanol decreases hepatic enzyme activity, decrease occurs irrespective of folate status)
Application: medicine (feeding of ethanol decreases hepatic enzyme activity, decrease occurs irrespective of folate status)

Oleinik, N.V.; Krupenko, N.I.; Priest, D.G.; Krupenko, S.A. Cancer cells activate p53 in response to 10-formyltetrahydrofolate dehydrogenase expression (2005), Biochem. J., 391, 503-511.
Organisms: Homo sapiens
Natural substrates and products: activation of p53 tumor suppressor protein-dependent pathways is a general downstream mechanism in response to induction of enzyme expression in p53 functional cancer cells
Source tissue: A-549 cell
Application: medicine (enzyme-induced suppressor effects are strictly dependent on p53 tumor suppressor protein in A549 cells. Enzyme elevation results in p53 phosphorylation at S6 and S20 in the p53 transactivation domain, and S392 in the C-terminal domain, but only S6 is strictly required to mediate enzyme effects)

Kim, H.S.; Kim, J.M.; Roh, K.B.; Lee, H.H.; Kim, S.J.; Shin, Y.H.; Lee, B.L. Rat liver 10-formyltetrahydrofolate dehydrogenase, carbamoyl phosphate synthetase 1 and betaine homocysteine S-methytransferase were co-purified on Kunitz-type soybean trypsin inhibitor-coupled sepharose CL-4B (2007), J. Biochem. Mol. Biol., 40, 604-609.
Organisms: Rattus norvegicus
Substrates and products: 10-formyltetrahydrofolate + NADP+ + H2O -> tetrahydrofolate + CO2 + NADPH + H+; ATP + formate + tetrahydrofolate -> ADP + phosphate + 10-formyltetrahydrofolate
Cofactors: ATP; NADP+
Source tissue: liver
Molecular weight: 90000 Da (SDS-PAGE)
Purification: co-purification with carbamoyl-phosphate synthetase 1 and betaine homocysteine S-methyltransferase using Kunitz-type soybean trypsin inhibitor-coupled Sepharose CL-4B column chromatography, Sephacryl S-200 gel filtration, and Superdex 200 gel filtration; Kunitz-type soybean trypsin inhibitor-coupled Sepharose CL-4B column chromatography
Names used: 10-formyltetrahydrofolate dehydrogenase; FDH

Tsybovsky, Y.; Donato, H.; Krupenko, N.I.; Davies, C.; Krupenko, S.A. Crystal structures of the carboxyl terminal domain of rat 10-formyltetrahydrofolate dehydrogenase: implications for the catalytic mechanism of aldehyde dehydrogenases (2007), Biochemistry, 46, 2917-2929.
Organisms: Rattus norvegicus
Substrates and products: 10-formyltetrahydrofolate + NADP+ + H2O -> tetrahydrofolate + CO2 + NADPH + H+
Cofactors: NADP+ (dependent)
Crystal structure: C-terminal domain of FDH and its complexes with oxidized and reduced forms of NADP+ are crystallized using the hanging drop vapour diffusion method with 1.4-1.5 M ammonium sulfate and 0.1 M Tris-HCl, pH 7.0-7.5
Cloning: expressed in Escherichia coli
Purification: Ni-NTA column chromatography
Names used: 10-formyltetrahydrofolate dehydrogenase; FDH

Donato, H.; Krupenko, N.I.; Tsybovsky, Y.; Krupenko, S.A. 10-formyltetrahydrofolate dehydrogenase requires a 4-phosphopantetheine prosthetic group for catalysis (2007), J. Biol. Chem., 282, 34159-34166.
Organisms: Rattus norvegicus
Reaction and mechanism: 10-formyltetrahydrofolate + NADP+ + H2O = tetrahydrofolate + CO2 + NADPH + H+ (FDH catalyzes the hydrolytic cleavage of the formyl group in the N-terminal catalytic domain, followed by NADP+-dependent oxidation of the formyl group toCO2 in the C-terminal aldehyde dehydrogenase domain)
Substrates and products: 10-formyltetrahydrofolate + NADP+ + H2O -> tetrahydrofolate + CO2 + NADPH + H+
Cofactors: NADP+ (dependent)
Post-translational modification: FDH requires posttranslational modification to become a functional enzyme (4'-phosphopantetheine prosthetic group)
Variants: S354A (no dehydrogenase activity)
Cloning: expressed in Escherichia coli and Sf9 insect cells
Purification: 5-fTHFSepharose column chromatography, Sephacryl S-300 gel filtration, and MonoQ column chromatography
Names used: 10-formyltetrahydrofolate dehydrogenase; ALDH1L1; FDH (the enzyme has also hydrolase and aldehyde dehydrogenase activities)

McNeil, C.J.; Hay, S.M.; Rucklidge, G.J.; Reid, M.; Duncan, G.; Maloney, C.A.; Rees, W.D. Disruption of lipid metabolism in the liver of the pregnant rat fed folate-deficient and methyl donor-deficient diets (2008), Br. J. Nutr., 99, 262-271.
Organisms: Rattus norvegicus
Protein: Aldh1l1 (P28037)
Source tissue: liver
Subunits: x * 100000, two-dimensional gel electrophoresis; x * 99700, predicted
Molecular weight: 99700 Da (x * 99700, predicted); 100000 Da (x * 100000, two-dimensional gel electrophoresis)
pI: 5.6 (predicted); 7 (two-dimensional gel electrophoresis)
Names used: 10-formyltetrahydrofolate dehydrogenase

Strickland, K.C.; Hoeferlin, L.A.; Oleinik, N.V.; Krupenko, N.I.; Krupenko, S.A. Acyl carrier protein-specific 4-phosphopantetheinyl transferase activates 10-formyltetrahydrofolate dehydrogenase (2010), J. Biol. Chem., 285, 1627-1633.
Organisms: Homo sapiens
Source tissue: liver
Post-translational modification: phospholipoprotein (the broad specificity human 4-phosphopantetheinyl transferase phosphopantetheinylates apo-FDH to holoenzyme and thus activates FDH catalysis. Silencing 4-phosphopantetheinyl transferase by small interfering RNA in A-549 cells prevents FDH modification)
Cloning: expression in Escherichia coli

Krupenko, N.I.; Dubard, M.E.; Strickland, K.C.; Moxley, K.M.; Oleinik, N.V.; Krupenko, S.A. ALDH1L2 is the mitochondrial homolog of 10-formyltetrahydrofolate dehydrogenase (2010), J. Biol. Chem., 285, 23056-23063.
Organisms: Homo sapiens
Protein: ALDH1L1 (O75891), ALDH1L2 (Q3SY69)
Localisation: cytosol; mitochondrion
Source tissue: brain (most highly expressed in pancreas, heart and brain); heart (most highly expressed in pancreas, heart and brain); kidney; kidney (most highly expressed in pancreas, liver and kidney); liver (most highly expressed in pancreas, liver and kidney); cytosolic FDH mRNa is not detectable in cancer cells; In contrast to the cytosolic enzyme, mtFDH mRNA and protein are clearly present in cancer cell lines; pancreas (most highly expressed in pancreas, heart and brain); pancreas (most highly expressed in pancreas, liver and kidney)
Post-translational modification: proteolytic modification (sequence contains a 22 amino acid N-terminal mitochondrial translocation signal)
Subunits: x * 130000, green fluorescent protein fusion construct, SDS-PAGE
Molecular weight: 130000 Da (x * 130000, green fluorescent protein fusion construct, SDS-PAGE)
Cloning: transfection of COS-7 and A-549 cells, and expression with green fluorescent protein fusion construct
Names used: ALDH1L2

Ghose, S.; Oleinik, N.V.; Krupenko, N.I.; Krupenko, S.A. 10-formyltetrahydrofolate dehydrogenase-induced c-Jun-NH2-kinase pathways diverge at the c-Jun-NH2-kinase substrate level in cells with different p53 status (2009), Mol. Cancer Res., 7, 99-107.
Organisms: Homo sapiens
Function: physiological function (FDH induces apoptosis in PC-3 prostate cells through simultaneous activation of the c-Jun-NH2-kinase JNK and extracellular signal-regulated kinase ERK pathways with JNK phosphorylating c-Jun and ERK1/2 phosphorylating Elk-1. The JNK1/2 inhibitor SP600125 or ERK1/2 inhibitor PD98059 prevents phosphorylation of c-Jun and Elk-1, correspondingly and partially protects PC-3 cells from FDH-induced cytotoxicity. Combination of the two inhibitors produces an additive effect. The FDH-induced apoptosis in p53-proficient A-549 cells also proceeds through activation of JNK1/2, but the down-stream target for JNK2 is p53 instead of c-Jun. In A-549 cells, FDH activates caspase 9, whereas in PC-3 cells, it activates caspase 8)
Source tissue: A-549 cell; PC-3 cell

Chang, W.N.; Lin, H.C.; Fu, T.F. Zebrafish 10-formyltetrahydrofolate dehydrogenase is similar to its mammalian isozymes for its structural and catalytic properties (2010), Protein Expr. Purif., 72, 217-222.
Organisms: Danio rerio
Protein: aldh1l1 (E3NZ06)
Substrates and products: 10-formyltetrahydrofolate + NADP+ + H2O -> tetrahydrofolate + CO2 + NADPH + H+; enzyme does not catalyze the oxidation of 10-formyltetrahydrofolate or propanal
KM: 0.0127 mM for 10-formyltetrahydrofolate (30°C, pH not specified in the publication, recombinant N-terminal domain); 0.0156 mM for 10-formyltetrahydrofolate (30°C, pH not specified in the publication, full-length recombinant enzyme)
kcat: 97 s-1 for 10-formyltetrahydrofolate (30°C, pH not specified in the publication, full-length recombinant enzyme)
Specific activity: 1.04 µmol/min/mg (30°C, pH not specified in the publication, recombinant enzyme expressed in Pichia pastoris)
Subunits: tetramer (4 * 100000, calculated)
Molecular weight: 100000 Da (4 * 100000, calculated); 400000 Da (gel fitlration)
Cloning: expression in Escherichia coli and Pichia pastoris
Purification: recombinant protein

Strickland, K.C.; Krupenko, N.I.; Dubard, M.E.; Hu, C.J.; Tsybovsky, Y.; Krupenko, S.A. Enzymatic properties of ALDH1L2, a mitochondrial 10-formyltetrahydrofolate dehydrogenase (2011), Chem. Biol. Interact., 191, 129-136.
Organisms: Homo sapiens
Natural substrates and products: 10-formyltetrahydrofolate + NADP+ + H2O -> tetrahydrofolate + CO2 + NADPH + H+
Cofactors: NADP+
Activators (+): 4'-phosphopantetheinyl transferase (4'-phosphopantetheinyl transferase activates dehydrogenase catalysis of ALDH1L2 by modifying Ser375)
KM: 0.0114 mM for 10-formyltetrahydrofolate (at pH 7.0 and 30°C)
Localisation: mitochondrion
Post-translational modification: S375 is the putative site of enzyme phosphopantetheinylation
Variants: S374A (the mutant is activated by 4'-phosphopantetheinyl transferase); S374A/S375A (the mutant is not activated by 4'-phosphopantetheinyl transferase); S375A (the mutant is not activated by 4'-phosphopantetheinyl transferase)
Subunits: homotetramer (4 * 14500, C-terminal domain, SDS-PAGE)
Molecular weight: 14500 Da (4 * 14500, C-terminal domain, SDS-PAGE); 58000 Da (C-terminal domain, gel filtration); 100000 Da (full-length enzyme, gel filtration)
Cloning: expressed in Escherichia coli BL21(DE3) Codon Plus cells
Names used: 10-fTHF dehydrogenase; ALDH1L2; mtFDH (mitochondrial isoform)

Tsybovsky, Y.; Malakhau, Y.; Strickland, K.C.; Krupenko, S.A. The mechanism of discrimination between oxidized and reduced coenzyme in the aldehyde dehydrogenase domain of Aldh1l1 (2013), Chem. Biol. Interact., 202, 62-69 .
Organisms: Rattus norvegicus
Substrates and products: the C-terminal domain (Ct-FDH) of the enzyme is a structural and functional homologue of aldehyde dehydrogenases (ALDHs, EC 1.2.1.4). This domain is capable of catalyzing the NADP+-dependent oxidation of short chain aldehydes to their corresponding acids, and similar to most ALDHs it has two conserved catalytic residues, Cys707 and Glu673. These residues define the conformation of the bound coenzyme and the affinity of its interaction with the protein, proposed mechanism by which Cys707 helps to differentiate between the oxidized and reduced coenzyme during ALDH catalysis, overview
Cofactors: NADP+
Variants: C707A (site-directed mutagenesis of the C-terminal residue, replacement of Cys707 with an alanine results in the enzyme lacking the ability to differentiate between the oxidized and reduced coenzyme)
Names used: 10-formyltetrahydrofolate dehydrogenase; ALDH1L1; FDH